Pathway figure: Cancer-associated lncRNAs by niacin (vitamin B3), vitamin D3, folate, riboflavin and vitamin B6
Paper: LncRNAs at the Crossroads of Precision Nutrition and Cancer Chemoprevention. Camelia Munteanu, et al. Cancers (Basel). 2026 Feb;18(3). PMC12897057, F4
Candidate Homo sapiens genes, from OCR of the figure and alias matching: SIRT1, NAMPT, MEG3, UCA1, NBR2, H19, EGFR-AS1, HOTAIR, HOTTIP, CCAT2, MALAT1, NEAT1, THUMPD3-AS1, GAS5, LINC00511

Caption: Regulation of cancer-associated lncRNAs by niacin (vitamin B3), vitamin D3, folate, riboflavin and vitamin B6. This figure summarizes how vitamins from the diet shape cancer-relevant lncRNA programs through complementary metabolic and epigenetic routes. Niacin acts primarily through NAD+-dependent processes, including sirtuin (SIRT1) signaling, NAMPT-driven NAD+ salvage, and PARP-mediated DNA repair. Through these pathways, niacin is linked to reduced expression of oncogenic lncRNAs such as H19, UCA1, and HOTAIR, alongside induction of tumor-suppressive lncRNAs including MEG3, NBR2, EGFR-AS1, and LIP, consistent with enhanced genome maintenance and stress resilience. Vitamin D3 is associated with repression of oncogenic lncRNAs (H19, HOTTIP, CCAT2, MALAT1 and NEAT1) and induction of tumor-suppressive lncRNAs (MEG3, TOPORS-AS1, KCNQ1OT1, LINC-p21, lncBCAS1-4_1, GAS5 and LINC00511). Folate influences lncRNA expression through its role in one-carbon metabolism and DNA methylation. Adequate folate/riboflavin/vitamin B6 availability is associated with repression of oncogenic lncRNAs (HOTAIR, H19, UCA1) and increased expression of tumor-suppressive lncRNAs such as THUMPD3-AS1 and MALAT1. Together, these vitamin-responsive lncRNA networks converge on pathways that favor genomic stability, metabolic balance, and restraint of cancer progression. Red text denotes oncogenic lncRNAs, whereas green text denotes tumor-suppressive lncRNAs. Because vitamin effects can be concentration- and context-dependent, lncRNAs are depicted according to their predominant reported regulatory outcome
